Organism: Homo sapiens

Regulation collected from pathway and interaction resources:
- DZIP3 (E3 ubiquitin-protein ligase DZIP3) activates [this gene product] [SIGNOR; PMID 18206970]
- RPS6KA5 (Ribosomal protein S6 kinase alpha-5) activates [this gene product] [HPRD, PhosphoPoint, PhosphoSite, SIGNOR, iPTMnet; PMID 15010469]
- SLBP (Histone RNA hairpin-binding protein) activates [this gene product] [SIGNOR; PMID 19155325]
- FOXP3 (Forkhead box protein P3) regulates transcription of [this gene product] [HTRIdb; PMID 20554955]
- HIF1A (Hypoxia-inducible factor 1-alpha) regulates transcription of [this gene product] [HTRIdb; PMID 19828020]
- Phosphorylation at Ser2 by RPS6KA5 [HPRD, KEA, PhosphoSite, SIGNOR; PMID 15010469]
- Monoubiquitination at Lys119 by DZIP3 [SIGNOR; PMID 18206970]
- Binding partners, no direction known: TCL1A [HPRD, SPIKE; PMID 16189514]

Intercellular roles and location: ecm, intracellular

Target: H2AC25
Identifier: Q7L7L0
Protein name: Histone H2A type 3